Rpl3 (MGI:MGI:1351605)
Organism: Mus musculus
Type: Gene Ontology causal activity model

Annotated activities:
- Rpl3 acts causally upstream of or within cellular response to interleukin-4 [PMID 9798653]